Pathway figure: Differentiated Intrinsic Photosensitive Retinal Ganglion Cells (ipRGCs)
Paper: Retinal Architecture and Melanopsin-Mediated Pupillary Response Characteristics. Ethan Meltzer, et al. JAMA Neurol. 2017 May;74(5):574-582. PMC5822208, F1

Caption: Output of the ipRGCs to the olivary pretectal nuclei in the midbrain and the suprachiasmatic nucleus (SCN) in the hypothalamus in 2 pathways. In the first pathway, the blue lines represent those retinal projections that target midbrain circuitry involved in the production of the pupillary light reflexes. In the second pathway, the green path represents the projection from the retina to the SCN in the hypothalamus. On retinal activation, the SCN tonically inhibits the paraventricular nucleus (PVN) of the hypothalamus. Without the SCN-mediated inhibitory inputs to the PVN, the tonic activation pathway would result in the synthesis and release of pineal melatonin. ipRGCs send inputs into the midbrain pretectal nuclei, followed by innervation of the parasympathetic circuits within the Edinger-Westphal complex of the nuclear apparatus of cranial nerve III. From here, long preganglionic pupillary light reflex–mediating fibers travel superficially in the oculomotor nerve in a dorsomedial distribution until innervating the ciliary ganglion. Final projections are then transmitted as the short ciliary nerves to the sphincter muscle of the iris, thereby producing miosis of the pupils. In the second path in healthy participants, the ipRGCs send inputs to the SCN followed by inhibitory projections from the SCN to the PVN; in this way, light suppresses melatonin secretion. This complex circuitry illustrates the effects of light vs dark phases of the wake-sleep cycle transitions, which are coordinated by retinohypothalamic network physiology. Generally, the descending pathway (and then ascending following the exit of the postganglionic fibers from the lateral spinal cord into the superior cervical ganglion) from the PVN to the pineal gland results in the tonic response characteristics that promote melatonin release. However, during sunlight hours and in healthy individuals, the activation of the retinohypothalamic tract results in activation of the SCN, which then acts to inhibit the PVN and the end product of its stimulation pathway: melatonin. Alternately, and following its withdrawal of inhibitory innervation from the SCN, the PVN cell clusters are now disinhibited, and engage this highly discrete and crucially important neuroendocrine axis—the pineal-derived melatonin release apparatus—one that figures prominently in the delicate balance between sleep and waking. In multiple sclerosis (MS), over the span of the disease course, nearly 100% of the patients (if we combine both evident as well as occult mechanisms of tissue injury) will have sustained damage to the retinal architecture with corresponding ramifications on visual system processes, such as light and object formation in the central nervous system, the coordination of the pupillary light reflexes and the important mechanisms where light processed in the retina can influence a constellation of the body’s homeostatic milieu (eg, sleep-wake, neuroendocrine, energy and mood states, thermoregulation, eating and satiety, maintenance of glycemic control, and sexual behavior).
